Escherichia coli serotype O:56 O antigen biosynthesis

Organisms with evidence: Bacillus subtilis subsp. subtilis str. 168, Escherichia coli str. K-12 substr. MG1655, Staphylococcus aureus, Bacillus spizizenii str. W23, Escherichia coli
Source: MetaCyc
The source copy stores no step order; order and directions below are inferred from shared metabolites.

Reaction steps:
1. UDP-N-acetyl-α-D-glucosamine + di-trans,octa-cis-undecaprenyl phosphate => N-acetyl-α-D-glucosaminyldiphospho-ditrans,octacis-undecaprenol + UMP (EC 2.7.8.33; GLCNACPTRANS-RXN)
   enzyme: UDP-N-acetylglucosamine—undecaprenyl-phosphate N-acetylglucosaminephosphotransferase [Bacillus subtilis], encoded by tagO (BSU35530); inhibited by a tunicamycin; located in plasma membrane (sensu Gram-positive Bacteria)
   enzyme: UDP-N-acetylglucosamine—undecaprenyl-phosphate N-acetylglucosaminephosphotransferase [Escherichia coli], encoded by rfe (b3784); cofactors: Mg2+; activated by CHAPS; inhibited by a tunicamycin; located in inner membrane (sensu Gram-negative Bacteria), cell wall (sensu Gram-negative Bacteria)
   enzyme: UDP-N-acetylglucosamine—undecaprenyl-phosphate N-acetylglucosaminephosphotransferase [Staphylococcus aureus], encoded by tarO (X5EH87); inhibited by a tunicamycin
   enzyme: undecaprenyl-phosphate N-acetylglucosaminyl 1-phosphate transferase [Bacillus subtilis], encoded by tarO (Q3V4K4); inhibited by a tunicamycin
   enzyme: UDP-N-acetylglucosamine—undecaprenyl-phosphate N-acetylglucosaminephosphotransferase, gene not recorded
   enzyme: UDP-N-acetylglucosamine-undecaprenyl-phosphate N-acetylglucosaminephosphotransferase [Escherichia coli], encoded by wecA
2. UDP-α-D-glucose + N-acetyl-α-D-glucosaminyldiphospho-ditrans,octacis-undecaprenol => β-D-glucosyl-(1→3)-N-acetyl-α-D-glucosaminyl-diphospho-ditrans,octacis-undecaprenol + UDP + H+ (EC 2.4.1.305; RXN-14559)
   enzyme: UDP-Glc:alpha-D-GlcNAc-glucosaminyl-diphosphoundecaprenol beta-1,3-glucosyltransferase, gene not recorded
3. CMP-N-acetyl-β-neuraminate + β-D-glucosyl-(1→3)-N-acetyl-α-D-glucosaminyl-diphospho-ditrans,octacis-undecaprenol => CMP + alpha-Neu5Ac-(2->3)-beta-D-Glc-(1->3)-alpha-D-GlcNAc-PP-Und + H+ (EC 2.4.1.-; RXN-22083)
   enzyme: CMP-Neu5Ac:beta-D-Glc-(1,3)-alpha-D-GlcNAc-PP-Und alpha-(2,3)-sialyltransferase, gene not recorded
4. UDP-α-D-galactose + alpha-Neu5Ac-(2->3)-beta-D-Glc-(1->3)-alpha-D-GlcNAc-PP-Und => UDP + alpha-Neu5Ac-(2->3)-[alpha-D-Gal-(1->2)]-beta-D-Glc-(1->3)-alpha-D-GlcNAc-PP-Und + H+ (EC 2.4.1.-; RXN-22084)
   enzyme: UDP-galactose:alpha-Neu5Ac-(2,3)-beta-D-Glc-(1,3)-alpha-D-GlcNAc-PP-Und alpha-(1,2II)-galactosyltransferase, gene not recorded
5. alpha-Neu5Ac-(2->3)-[alpha-D-Gal-(1->2)]-beta-D-Glc-(1->3)-alpha-D-GlcNAc-PP-Und + H+ [out] => alpha-Neu5Ac-(2->3)-[alpha-D-Gal-(1->2)]-beta-D-Glc-(1->3)-alpha-D-GlcNAc-PP-Und [out] + H+ (RXN-22123)
   enzyme: Escherichia coli O:56 antigen repeat unit flippase, gene not recorded
6. 2 alpha-Neu5Ac-(2->3)-[alpha-D-Gal-(1->2)]-beta-D-Glc-(1->3)-alpha-D-GlcNAc-PP-Und => Escherichia coli serotype O:56 O antigen + di-trans,octa-cis-undecaprenyl diphosphate + H+ (EC 2.4.99.-; RXN-22124)
   enzyme: O:56 antigen polymerase, gene not recorded
   follows step 4

Genes (4): tagO, rfe, tarO, wecA

Identifier: PWY-8218
Pathway class: O-Antigen Biosynthesis
Expected taxonomic range: Gammaproteobacteria
